Organisms with evidence: Camellia sinensis var. sinensis
Source: MetaCyc

Steps:
1. geranyl 6-O-β-D-xylopyranosyl-β-D-glucopyranoside + H2O => geraniol + primeverose (EC 3.2.1.149)
   enzyme: geranyl 6-O-β-D-xylopyranosyl-β-D-glucopyranoside glucosidase (Shuixian), gene not recorded (protein β-primerverosidase (Shuixian))
   enzyme: geranyl 6-O-β-D-xylopyranosyl-β-D-glucopyranoside glucosidase (Yabukita) [Camellia sinensis], encoded by β-primeverosidase (Q7X9A9)
2. linalyl 6-O-β-D-xylopyranosyl-β-D-glucopyranoside + H2O => (RS)-linalool + primeverose (EC 3.2.1.149)
   enzyme: linalyl 6-O-β-D-xylopyranosyl-β-D-glucopyranoside glucosidase (Assam), gene not recorded (protein β-primeverosidase (Assam))
   enzyme: linalyll 6-O-β-D-xylopyranosyl-β-D-glucopyranoside glucosidase (Shuixian), gene not recorded (protein β-primerverosidase (Shuixian))
   enzyme: linalyl 6-O-β-D-xylopyranosyl-β-D-glucopyranoside glucosidase (Yabukita) [Camellia sinensis], encoded by β-primeverosidase (Q7X9A9)
3. benzyl alcohol 6-O-β-D-xylopyranosyl-β-D-glucopyranoside + H2O => benzyl alcohol + primeverose (EC 3.2.1.149)
   enzyme: benzyl alcohol 6-O-β-D-xylopyranosyl-β-D-glucopyranoside glucosidase (Assam), gene not recorded (protein β-primeverosidase (Assam))
   enzyme: benzyl alcohol 6-O-β-D-xylopyranosyl-β-D-glucopyranoside glucosidase (Yabukita) [Camellia sinensis], encoded by β-primeverosidase (Q7X9A9)
4. 2-phenylethyl 6-O-β-D-xylopyranosyl-β-D-glucopyranoside + H2O => 2-phenylethanol + primeverose (EC 3.2.1.149)
   enzyme: 2-phenylethyl 6-O-β-D-xylopyranosyl-β-D-glucopyranoside glucosidase (Yabukita) [Camellia sinensis], encoded by β-primeverosidase (Q7X9A9)
5. eugenol O-β-D-xylopyranosyl-(1->6)-O-β-D-glucopyranoside + H2O => eugenol + primeverose (EC 3.2.1.149)
   enzyme: eugenyl 6-O-β-D-xylopyranosyl-β-D-glucopyranoside glucosidase (Shuixian), gene not recorded (protein β-primerverosidase (Shuixian))
6. benzyl 6-O-β-D-apiofuranosyl-β-D-glucopyranoside + H2O => benzyl alcohol + β-D-apiofuranosyl-(1->6)-D-glucose (EC 3.2.1.149)
   enzyme: benzyl 6-O-β-L-apiofuranosyl-β-D-glucopyranoside glucosidase (Yabukita) [Camellia sinensis], encoded by β-primeverosidase (Q7X9A9)
   enzyme: benzyl 6-O-β-D-apiofuranosyl-β-D-glucopyranoside glucosidase (Assam), gene not recorded (protein β-primeverosidase (Assam))
7. linalyl 6-O-α-L-arabinopyranosyl- β-D-glucopyranoside + H2O => (RS)-linalool + vicianose (EC 3.2.1.149)
   enzyme: linalyl 6-O-α-L-arabinopyranosyl-β-D-glucopyranoside glucosidase (Yabukita) [Camellia sinensis], encoded by β-primeverosidase (Q7X9A9)

Genes (1): β-primeverosidase

Pathway name: tea aroma glycosidic precursor bioactivation

Identifier: PWY-7114
Pathway class: Aroma Compound Biosynthesis
Expected taxonomic range: Theaceae
Expected taxonomic range: Theaceae
